Dibutyl Phthalate
Xenopus laevis, Comparative Toxicogenomics Database, MeSH D003993

Dibutyl Phthalate results in decreased expression of mRNA:
- RXRG, THRB (PMID 21544203)

Dibutyl Phthalate results in increased expression of mRNA:
- CGA.S (PMID 21544203)

Dibutyl Phthalate results in decreased methylation of promoter:
- THRB (PMID 21544203)

Dibutyl Phthalate affects the expression of mRNA:
- TSHB (PMID 21544203)

Interactions in context:
- Dibutyl Phthalate inhibits the reaction [[6-fluorotestosterone co-treated with Norgestrel] binds to and results in increased activity of AR.L protein] (PMID 33049310)
- Dibutyl Phthalate binds to and results in increased activity of ESR1.L protein (PMID 33049310)
- Dibutyl Phthalate binds to and results in increased activity of ESR2.L protein (PMID 33049310)
- Dibutyl Phthalate promotes the reaction [THRB protein binds to NCOR2 protein] (PMID 21544203)
- Triiodothyronine inhibits the reaction [Dibutyl Phthalate promotes the reaction [THRB protein binds to NCOR2 protein]] (PMID 21544203)
- Dibutyl Phthalate inhibits the reaction [Triiodothyronine results in increased expression of THRB mRNA] (PMID 16179385)
